Pathway figure: Reversible phosphorylation regulation of the cell cycle
Paper: An Overview of Stress Response and Hypometabolic Strategies in Caenorhabditis elegans: Conserved and Contrasting Signals with the Mammalian System. Benjamin Lant, et al. Int J Biol Sci. 2010;6(1):9-50. PMC2808051, Figure 20
Automatic matches of the figure's words to Homo sapiens gene names (unchecked): ATM, WEE1, E2F1, E2F2

Caption: Reversible phosphorylation regulation of the cell cycle. Cyclin/CDK complexes may be inactivated through phosphorylation, mediated by the Wee kinase family. Phosphorylation may be reversed by the Cdc-25 phosphatase. This phosphatase may also be inactivated through Chk-1 mediated phosphorylation. DNA checkpoint kinases are regulated by the ATM kinase, which in turn may receive signals from DNA damage and the insulin response pathway. The Akt kinase of the insulin signaling pathway, phosphorylates numerous cell cycle targets, including Cip/Kips and GSK-3 (which targets cyclin D).
